Compound: Undecaprenyl-diphospho-N-acetylmuramoyl-(N-acetylglucosamine)-L-alanyl-D-isoglutaminyl-L-lysyl-(glycyl)5-D-alanyl-D-alanine
KEGG compound C05895

Properties:
* Formula: C104H172N14O30P2
* Exact mass: 2159.1839
* Mol weight: 2160.50

Reactions:
* 2 Glycyl-tRNA(Gly) + Undecaprenyl-diphospho-N-acetylmuramoyl-(N-acetylglucosamine)-L-alanyl-D-isoglutaminyl-L-lysyl-(glycyl)3-D-alanyl-D-alanine <=> 2 tRNA(Gly) + Undecaprenyl-diphospho-N-acetylmuramoyl-(N-acetylglucosamine)-L-alanyl-D-isoglutaminyl-L-lysyl-(glycyl)5-D-alanyl-D-alanine (R08778, EC 2.3.2.18)

Pathways:
* Peptidoglycan biosynthesis (map00550)
* Metabolic pathways (map01100)

Classification:
* Lipids > PR  Prenol lipids > PR03 Polyprenols > PR0303 Bactoprenol diphosphates

Cross-references:
* PubChem: 8183
* NIKKAJI: J2.760.310F
